Organism: Homo sapiens
Source: OmniPath curated transcription factor targets

Targets, with the resources that list them (2):
- PTH (parathyroid hormone): CollecTRI, DoRothEA, ExTRI, KEGG, KEGG-MEDICUS, SIGNOR, TRRUST; PMID 20558332, 21713993
- CASR (calcium sensing receptor): CollecTRI, DoRothEA, SIGNOR, TRRUST; PMID 18712808

Transcription factor: GCM2 (GCM transcription factor 2)
